Ortholog: betaine reductase complex component B subunit alpha
KEGG ortholog K21578
Symbol: grdI
EC: 1.21.4.4

Reactions catalysed
* Acetyl phosphate + Trimethylamine + Thioredoxin disulfide + H2O <=> Betaine + Orthophosphate + Thioredoxin (R07228)

Pathways
* Glycine, serine and threonine metabolism (map00260)
* Metabolic pathways (map01100)

Functional classification
* KEGG Orthology (KO) > Not Included in Pathway or Brite > Unclassified: metabolism > Enzymes with EC numbers
* Enzymes > 1. Oxidoreductases > 1.21  Catalysing the reaction X-H + Y-H = X-Y > 1.21.4  With a disulfide as acceptor > 1.21.4.4  betaine reductase

Cross-references
* GO: 0033795

References
* Meyer M et al. Purification and characterization of protein PB of betaine reductase and its relationship to the corresponding proteins glycine reductase and sarcosine reductase from Eubacterium acidaminophilum. Eur J Biochem 234:184-91 (1995) PMID:8529639
